S-adenosylmethioninamine biosynthesis in Anoxybacillus flavithermus (strain DSM 21510 / WK1)

Class: Amine and polyamine biosynthesis

Sub-pathway: S-adenosylmethioninamine from S-adenosyl-L-methionine
Step 1 of 1: S-adenosylmethionine decarboxylase proenzyme, gene speH (Aflv_0515), UniProt B7GGU7, EC 4.1.1.50
  S-adenosyl-L-methionine + H(+) = S-adenosyl 3-(methylsulfanyl)propylamine + CO2 [RHEA:15981]
  Cofactors: pyruvate
  Evidence for the pathway: by sequence model
